Regulator: TLK1
Type: protein
Organism: Homo sapiens
Identifier: Q9UKI8
Protein name: Serine/threonine-protein kinase tousled-like 1

Targets:
- TLK1 up-regulates the activity of H3C1 by phosphorylation at Ser11. PMID 11314006
- TLK1 up-regulates the activity of Histone H3 (protein family) by phosphorylation. PMID 11314006
- TLK1 up-regulates the activity of MAPKAPK5 by phosphorylation at Ser386, Ser160, Ser354. PMID 35064619
- TLK1 up-regulates the activity of NEK1 by phosphorylation at Thr141. PMID 28426283, PMID 31914854
- TLK1 up-regulates RAD9A by phosphorylation at Ser328. PMID 18940270
- TLK1 acts, with unknown effect, on RAD9A by phosphorylation at Ser328, Thr355. PMID 24376897